MNXR188744: Alpha-D-Ribose 5-phosphate exchange

Reaction: alpha-D-ribofuranose 5-phosphate [side 1] = alpha-D-ribofuranose 5-phosphate [side 2]
Mass and charge balanced. Transport between compartments.
Compounds:
- alpha-D-ribofuranose 5-phosphate (MNXM1363910; chebi:18189), C5H11O8P, charge 0, SMILES O=P(O)(O)OC[C@H]1O[C@H](O)[C@H](O)[C@@H]1O

The same reaction in each source database:
- BiGG EX_r5p_e (Alpha-D-Ribose 5-phosphate exchange): Alpha-D-Ribose 5-phosphate [model boundary] = Alpha-D-Ribose 5-phosphate [extracellular]
- BiGG R5Ptex (Ribose 5-phosphate transport via diffusion (extracellular to periplasm)): Alpha-D-Ribose 5-phosphate [periplasm] = Alpha-D-Ribose 5-phosphate [extracellular]
- BiGG R5Pth (Ribose 5-phosphate exchange, chloroplast): Alpha-D-Ribose 5-phosphate [chloroplast] = Alpha-D-Ribose 5-phosphate [cytosol]
- BiGG r0840 (Free diffusion): Alpha-D-Ribose 5-phosphate [endoplasmic reticulum] = Alpha-D-Ribose 5-phosphate [cytosol]
- ModelSEED rxn09223 (Ribose 5-phosphate transport via diffusion (extracellular to periplasm); R5Ptex; R_Intracellular_D_Ribose_5_phosphatetransport; Ribose 5-phosphate transport via diffusion): ribose-5-phosphate [inside] = ribose-5-phosphate [outside]
- ModelSEED rxn31556 (R_Intracellular_D_Ribose_5_phosphatetransport_between_cytosol_and_plastid; R_Intracellular_D_Ribose_5_phosphatetransport; R_cpTrasport_C00117; Ribose 5-phosphate transport via diffusion): ribose-5-phosphate [inside] = ribose-5-phosphate [outside]
- ModelSEED rxn33218 (R_Intracellular_D_Ribose_5_phosphatetransport; Ribose 5-phosphate transport via diffusion; TR_met1092_c_x): ribose-5-phosphate [inside] = ribose-5-phosphate [outside]
- ModelSEED rxn34266 (Ribose 5-phosphate exchange, chloroplast; R_R5Pth; Ribose 5-phosphate exchange): alpha-D-Ribose 5-phosphate [inside] = alpha-D-Ribose 5-phosphate [outside]
